Gatm (MGI:MGI:1914342)
GO-CAM causal activity model. Organism: Mus musculus.

Annotated activities:
- Gatm has glycine amidinotransferase activity [sequence orthology: GO_REF:0000008]
- Gatm acts causally upstream of or within creatine biosynthetic process [sequence orthology: GO_REF:0000008]
Other statements:
- Gatm (located in mitochondrial intermembrane space) [sequence orthology: GO_REF:0000008]
- Gatm (located in mitochondrion (part of brain)) [high throughput direct assay: PMID 14651853]
- Gatm (located in mitochondrion (part of heart)) [high throughput direct assay: PMID 14651853]
- Gatm (located in mitochondrion (part of liver)) [high throughput direct assay: PMID 14651853]
- Gatm (located in mitochondrion (part of metanephros)) [high throughput direct assay: PMID 14651853]
- Gatm (located in mitochondrion) [high throughput direct assay: PMID 18614015]